ZNRF2 protein (gene ZNRF2, UniProt A5PKM1, BMDBP02429)

Organism: Bos taurus
Type: enzyme
General function: Involved in protein binding

Associated metabolites
Zinc